Reaction: 1,2-Diacyl-sn-glycerol (1-(11Z)-octadecenoyl,2-(9Z)-octadecenoyl, 18:1(11Z)/18:1(9Z)) (MNXM145566) + Coniferonic acid (18:4(5Z,9Z,12Z,15Z)) (MNXM145806) = Triacylglycerol (18:1(11Z)/18:1(9Z)/18:4(5Z,9Z,12Z,15Z)) (MNXM146644) + H2O (WATER)
Not balanced or not checked.
Compounds:
- 1,2-Diacyl-sn-glycerol (1-(11Z)-octadecenoyl,2-(9Z)-octadecenoyl, 18:1(11Z)/18:1(9Z)) (MNXM145566; biggM:12dgr18111Z1819Z)
- Coniferonic acid (18:4(5Z,9Z,12Z,15Z)) (MNXM145806; biggM:ca)
- Triacylglycerol (18:1(11Z)/18:1(9Z)/18:4(5Z,9Z,12Z,15Z)) (MNXM146644; biggM:tag18111Z1819Z1845Z9Z12Z15Z)
- H2O (WATER; mnx:WATER), H2O, charge 0, SMILES [H]O[H]

The same reaction in each source database:
- BiGG: 1,2-Diacyl-sn-glycerol (1-(11Z)-octadecenoyl,2-(9Z)-octadecenoyl, 18:1(11Z)/18:1(9Z)) + Coniferonic acid (18:4(5Z,9Z,12Z,15Z)) = H2O H2O + Triacylglycerol (18:1(11Z)/18:1(9Z)/18:4(5Z,9Z,12Z,15Z))
- ModelSEED: H2O + Triacylglycerol (18:1(11Z)/18:1(9Z)/18:4(5Z,9Z,12Z,15Z)) = 1,2-Diacyl-sn-glycerol (1-(11Z)-octadecenoyl,2-(9Z)-octadecenoyl, 18:1(11Z)/18:1(9Z)) + coniferonic acid (18:4(5Z,9Z,12Z,15Z))

Names: Triacylglycerol acylhydrolase (18:1(11Z)/18:1(9Z)/18:4(5Z,9Z,12Z,15Z)); triacylglycerol acylhydrolase (18:1(11Z)/18:1(9Z)/18:4(5Z,9Z,12Z,15Z)); R_TAGAH18111Z1819Z1845Z9Z12Z15Z

Source identifiers: BiGG TAGAH18111Z1819Z1845Z9Z12Z15Z, ModelSEED rxn35122
MetaNetX MNXR104694
